OptFlux repository model AraGEM: Glutamate transporter
Organism: Arabidopsis thaliana
2 reactions and 1 gene.

1. TCM6
   L-Glutamate_c [cytosol] <=> L-Glutamate_m [mitochondrion]
   Genes: PHT4;3

2. TCP23
   L-Glutamate_c [cytosol] <=> L-Glutamate_p [plastid]
   Genes: PHT4;3